platensimycin biosynthesis (MetaCyc pathway; reactions matched in BKMS-react)

- copalyl diphosphate synthase (EC 5.5.1.12); ent-copalyl diphosphate synthase (EC 5.5.1.13) [Arabidopsis thaliana GA1]; syn-copalyl-diphosphate synthase (EC 5.5.1.14): geranylgeranyl diphosphate = (+)-copalyl diphosphate
   note: subsequently R05092; natural substrates
   ids: KEGG R02068,R06298,R06312; MetaCyc 5.5.1.13-RXN,RXN-4861,RXN-8528; BRENDA BR40507,BR44349,BS386478
- aspartate kinase (EC 2.7.2.4) [Saccharomyces cerevisiae S288C HOM3; Escherichia coli K-12 thrA, metL, lysC; Arabidopsis thaliana AK1, AK2, AK3, AKHSDH1, AKHSDH2; Bacillus subtilis subsp. subtilis str. 168 dapG, lysC, yclM]: ATP + L-aspartate = ADP + 4-phospho-L-aspartate
   note: natural substrates
   ids: KEGG R00480; MetaCyc ASPARTATEKIN-RXN; SABIO-RK 912; BRENDA BR47827
- 3-amino-4-hydroxybenzoate synthase (EC 4.1.99.20); no enzyme assigned: 2-amino-4,5-dihydroxy-6-oxo-7-(phosphooxy)heptanoate = 3-amino-4-hydroxybenzoate + phosphate + 2 H2O
   note: natural substrates
   ids: MetaCyc RXN-13866; SABIO-RK 12674; BRENDA BR50715
- 2-amino-4,5-dihydroxy-6-oxo-7-(phosphooxy)heptanoate synthase (EC 4.1.2.56); no enzyme assigned: 2-amino-4,5-dihydroxy-6-oxo-7-(phosphooxy)heptanoate = glycerone phosphate + L-aspartate 4-semialdehyde
   note: natural substrates
   ids: MetaCyc RXN-13865; SABIO-RK 12673; BRENDA BR50999
- ent-kaurene synthase (EC 4.2.3.19) [Arabidopsis thaliana GA2]; no enzyme assigned: ent-copalyl diphosphate + H2O = 16alpha-hydroxy-ent-kaurane + diphosphate
   note: natural substrates
   ids: MetaCyc RXN-21750; BRENDA BS416974
-  (EC 2.8.1): sulfurated [sulfur carrier] + carboxy-adenylated [sulfur-carrier protein with a C-terminal Gly-Gly] + reduced two electron carrier = unsulfurated [sulfur carrier] + thiocarboxylated [sulfur-carrier protein with a C-terminal Gly-Gly] + AMP + oxidized electron carrier + H+
   note: natural substrates, generic, protein
   ids: MetaCyc RXN-21736
- no enzyme assigned: 3-amino-2,4-dihydroxybenzoylsulfanide + platensicyl-CoA + H+ = thioplatensimycin + coenzyme A
   note: natural substrates
   ids: MetaCyc RXN-21739
- acetyl-CoA C-acyltransferase (EC 2.3.1.16) [Homo sapiens HADHB, SCP2, ACAA1, ACAA2; Mus musculus Hadhb, Scp2, Acaa1a, Acaa1b, Acaa2; Saccharomyces cerevisiae S288C POT1; Escherichia coli K-12 fadA, fadI; Arabidopsis thaliana KAT1, PED1, KAT5; Bacillus subtilis subsp. subtilis str. 168 fadA]: platensicyl-CoA + propanoyl-CoA = 3-oxo-homoplatensic-CoA + coenzyme A
   note: natural substrates
   ids: MetaCyc RXN-21761
- no enzyme assigned: (7R,11S,16S)-7-hydroxy-ent-kauran-11,16-epoxy-19-oate + NADP+ = (11S,16S)-7-oxo-ent-kauran-11,16-epoxy-19-oate + NADPH + H+
   note: natural substrates
   ids: MetaCyc RXN-21741
- no enzyme assigned: (7R,11S,16S)-7-hydroxy-ent-kauran-11,16-epoxy-19-oate + ATP + H+ = (7R,11S,16S)-7-hydroxy-ent-kauran-11,16-epoxy-19-oyl-AMP + diphosphate
   note: natural substrates
   ids: MetaCyc RXN-21745
-  (EC 1.14.11): (11S,16S)-ent-kauran-11,16-epoxy-19-oate + 2-oxoglutarate + dioxygen = (7S,11S,16S)-7-hydroxy-ent-kauran-11,16-epoxy-19-oate + succinate + CO2
   note: natural substrates
   ids: MetaCyc RXN-21743
-  (EC 1.14.19): (16R)-hydroxy-ent-kauran-19-oate + dioxygen + reduced ferredoxin [iron-sulfur] cluster + H+ = (11S,16S)-ent-kauran-11,16-epoxy-19-oate + H2O + oxidized ferredoxin [iron-sulfur] cluster
   note: natural substrates, generic, protein
   ids: MetaCyc RXN-21747
- no enzyme assigned: (16R)-ent-kauran-16-ol = (16R)-ent-kauran-16,19-diol
   note: natural substrates
   ids: MetaCyc RXN-21749
-  (EC 1.3.8): (4S)-homoplatensicyl-CoA + oxidized electron-transfer flavoprotein + H+ = homoplatensic-4-enyl-CoA + reduced electron-transfer flavoprotein
   note: natural substrates, generic, protein
   ids: MetaCyc RXN-21751
- enoyl-CoA hydratase (EC 4.2.1.17) [Homo sapiens HADHA, ECHS1, EHHADH; Mus musculus Hadha, Echs1, Ehhadh; Escherichia coli K-12 fadB, fadJ, paaF; Arabidopsis thaliana AIM1, ECHIA, At4g16800, MFP2; Bacillus subtilis subsp. subtilis str. 168 fadB]: (3S)-3-hydroxy-homoplatensic-CoA = homoplatensic-4-enyl-CoA + H2O
   note: natural substrates
   ids: MetaCyc RXN-21759
- 3-hydroxyacyl-CoA dehydrogenase (EC 1.1.1.35) [Homo sapiens EHHADH, HSD17B10, HADH; Mus musculus Ehhadh, Hsd17b10, Hadh; Escherichia coli K-12 fadB, fadJ; Arabidopsis thaliana AIM1, MFP2; Bacillus subtilis subsp. subtilis str. 168 fadN]: (3S)-3-hydroxy-homoplatensic-CoA + NAD+ = 3-oxo-homoplatensic-CoA + NADH + H+
   note: natural substrates
   ids: MetaCyc RXN-21760
- 3-amino-4-hydroxybenzoate 2-monooxygenase (EC 1.14.13.249): 3-amino-4-hydroxybenzoate + NADPH + H+ + O2 = 3-amino-2,4-dihydroxybenzoate + NADP+ + H2O
   note: natural substrates
   ids: MetaCyc RXN-21732; BRENDA BR53342
- aspartate-semialdehyde dehydrogenase (EC 1.2.1.11) [Saccharomyces cerevisiae S288C HOM2; Escherichia coli K-12 asd; Bacillus subtilis subsp. subtilis str. 168 asd]: L-aspartate 4-semialdehyde + phosphate + NADP+ = L-4-aspartyl phosphate + NADPH + H+
   note: natural substrates
   ids: KEGG R02291; MetaCyc ASPARTATE-SEMIALDEHYDE-DEHYDROGENASE-RXN; SABIO-RK 2255; BRENDA BR36772
-  (EC 2.8.1): thiocarboxylated [sulfur-carrier protein with a C-terminal Gly-Gly] + 3-amino-2,4-dihydroxybenzoyl-CoA + H2O = 3-amino-2,4-dihydroxybenzoylsulfanide + coenzyme A + sulfur-carrier protein with a C-terminal Gly-Gly + H+
   note: natural substrates, protein
   ids: MetaCyc RXN-21737
- no enzyme assigned: (7R,11S,16S)-7-hydroxy-ent-kauran-11,16-epoxy-19-oyl-CoA + oxidized electron carrier = (4S)-homoplatensicyl-CoA + reduced two electron carrier
   note: natural substrates, generic
   ids: MetaCyc RXN-21738
- no enzyme assigned: thioplatensimycin + H2O = platensimycin + hydrogen sulfide + H+
   note: natural substrates
   ids: MetaCyc RXN-21740
-  (EC 6.2.1): 3-amino-2,4-dihydroxybenzoate + coenzyme A + ATP = 3-amino-2,4-dihydroxybenzoyl-CoA + diphosphate + AMP
   note: natural substrates
   ids: MetaCyc RXN-21734
- no enzyme assigned: (7R,11S,16S)-7-hydroxy-ent-kauran-11,16-epoxy-19-oyl-AMP + coenzyme A = (7R,11S,16S)-7-hydroxy-ent-kauran-11,16-epoxy-19-oyl-CoA + AMP + H+
   note: natural substrates
   ids: MetaCyc RXN-21744
- no enzyme assigned: (7S,11S,16S)-7-hydroxy-ent-kauran-11,16-epoxy-19-oate + NAD+ = (11S,16S)-7-oxo-ent-kauran-11,16-epoxy-19-oate + NADH + H+
   note: natural substrates
   ids: MetaCyc RXN-21742
- no enzyme assigned: (16R)-ent-kauran-16,19-diol = (16R)-hydroxy-ent-kauran-19-oate
   note: natural substrates
   ids: MetaCyc RXN-21748
-  (EC 2.7.7): sulfur-carrier protein with a C-terminal Gly-Gly + ATP + H+ = carboxy-adenylated [sulfur-carrier protein with a C-terminal Gly-Gly] + diphosphate
   note: natural substrates, protein
   ids: MetaCyc RXN-21735
Gene names in square brackets are Swiss-Prot proteins with that EC number.